Immune Checkpoint Inhibitors in Non-Small Cell Lung Cancer: Progress, Challenges, and Prospects
Immune Checkpoint Inhibitors in Non-Small Cell Lung Cancer: Progress, Challenges, and Prospects. Shengjie Tang, et al. Cells. 2022 Feb;11(3):320. PMC8834198, F2

Tumor immune mechanism. T cells express PD-1 and CTLA-4 on their surface. Interaction with its ligands, PD-L1 and CD80/CD86, respectively, results in negative regulation of T cells. Therefore, anti-PD-1/PD-L1 and anti-CTLA-4 pathway antibodies would induce an upregulation of T cell activity.

Candidate Homo sapiens genes, from OCR of the figure and alias matching: PDCD1, RPL17, CD86, CD80, CTLA4, HLA-C, TRBV20OR9-2, TRA, TRB, TRD, TRG, MTUS2, MTUS1, CD274
